Equation: all-trans-violaxanthin = all-trans-capsorubin
Participants:
- all-trans-violaxanthin: CHEBI:35288; formula C40H56O4, charge 0; SMILES CC(/C=C/C=C(C)/C=C/[C@@]12O[C@]1(C)C[C@@H](O)CC2(C)C)=C\C=C\C=C(C)\C=C\C=C(C)\C=C\[C@@]12O[C@]1(C)C[C@@H](O)CC2(C)C
- all-trans-capsorubin [capsorubin]: CHEBI:3378; formula C40H56O4, charge 0; SMILES CC(/C=C/C=C(C)/C=C/C(=O)[C@]1(C)C[C@@H](O)CC1(C)C)=C\C=C\C=C(C)\C=C\C=C(C)\C=C\C(=O)[C@]1(C)C[C@@H](O)CC1(C)C
Reaction SMILES (left to right): CC(/C=C/C=C(C)/C=C/[C@@]12O[C@]1(C)C[C@@H](O)CC2(C)C)=C\C=C\C=C(C)\C=C\C=C(C)\C=C\[C@@]12O[C@]1(C)C[C@@H](O)CC2(C)C>>CC(/C=C/C=C(C)/C=C/C(=O)[C@]1(C)C[C@@H](O)CC1(C)C)=C\C=C\C=C(C)\C=C\C=C(C)\C=C\C(=O)[C@]1(C)C[C@@H](O)CC1(C)C
Status: approved, chemically balanced.

Enzymes curated in Swiss-Prot (2 proteins, 2 organisms):
- Capsicum annuum (Capsicum pepper): CCS (Q42435; physiological direction left-to-right; experimental; PMID:7920703)
- Citrus sinensis (Sweet orange) (Citrus aurantium var. sinensis): CCS (Q9SEA0)

Literature: PMID:12549109, PMID:7920703, PMID:9526511, PMID:20460582

Enzyme classification: EC 5.3.99.8, capsanthin/capsorubin synthase
Gene Ontology function: GO:0052728 capsorubin synthase activity
Cross-references: MetaCyc RXN-7946; KEGG R07320
Rhea entry RHEA:21752.
